a 2,3-diacyl-sn-glycerol (cpd40595) in ModelSEED biochemistry

formula C5H6O5R2, charge 0; SMILES *C(=O)OC[C@@H](CO)OC(*)=O

Synonyms: 2,3-diacylglycerol; 2,3-diglyceride

ChEBI 75524

Formed in:
- H2O + a triacyl-sn-glycerol <=> Carboxylic acid + a 2,3-diacyl-sn-glycerol (rxn50821)
- a 2-acylglycerol + a 1,2-diacyl-sn-glycero-3-phosphocholine <=> a 1-acyl-sn-glycero-3-phosphocholine + a 2,3-diacyl-sn-glycerol (rxn51082)
- a 2-acylglycerol + a 1,2-diacyl-sn-glycero-3-phosphoethanolamine <=> a 1-acyl-sn-glycero-3-phosphoethanolamine + a 2,3-diacyl-sn-glycerol (rxn51083)
Consumed in:
- H2O + a 2,3-diacyl-sn-glycerol <=> Carboxylic acid + a 2-acylglycerol (rxn50818)
- an acyl-CoA + a 2,3-diacyl-sn-glycerol <=> CoA + a triacyl-sn-glycerol (rxn51073)
- H2O + a 2,3-diacyl-sn-glycerol <=> Carboxylic acid + 3-acyl-sn-glycerol (rxn51864)